P-TEFb.2 complex

Organism: Homo sapiens

Subunits:
Cyclin-T2 (CCNT2, UniProt O60583). Regulatory subunit of the cyclin-dependent kinase pair (CDK9/cyclin T) complex, also called positive transcription elongation factor B (P-TEFB), which is proposed to facilitate the transition from abortive to production elongation by phosphorylating the CTD (carboxy-terminal domain) of the large subunit of RNA polymerase II (RNAP II).
Cell division protein kinase 9 (CDK9, UniProt P50750), EC 2.7.11.22; 2.7.11.23. Member of the cyclin-dependent kinase pair (CDK9/cyclin- T) complex, also called positive transcription elongation factor b (P-TEFb), which facilitates the transition from abortive to production elongation by phosphorylating the CTD (C-terminal domain) of the large subunit of RNA polymerase II (RNAP II), SUPT5H and RDBP. The CDK9/cyclin-K complex has also a kinase activity toward CTD of RNAP II and can substitute for P-TEFb in vitro